Pathway figure: Mechanisms underlining the sphingosine-1-phosphate (S1P)/sphingosine kinase 1 (SphK1)/S1P receptor (S1PR) 2 signaling axis in pulmonary arterial hypertension (PAH)
Paper: The Sphingosine Kinase 1/Sphingosine-1-Phosphate Pathway in Pulmonary Arterial Hypertension. Jiwang Chen, et al. Am J Respir Crit Care Med. 2014 Nov 1;190(9):1032-1043. PMC4299585, F10
Automatic matches of the figure's words to Homo sapiens gene names (unchecked): S1PR2, SPNS2, SPHK1, STAT3, PVR, PAH
Automatic matches of the figure's words to Mus musculus gene names (unchecked): S1pr2, Spns2, Sphk1, Stat3, Pvr, Pah

Caption: Potential mechanisms underlining the sphingosine-1-phosphate (S1P)/sphingosine kinase 1 (SphK1)/S1P receptor (S1PR) 2 signaling axis in pulmonary arterial hypertension (PAH). Hypoxia and other potential stimuli, such as growth factors and inflammatory mediators, up-regulate SphK1 expression, increasing S1P production in pulmonary artery smooth muscle cells (PASMCs). S1P ligates S1PR2 on the PASMC surface, leading to the phosphorylation of both ERK and signal transducer and activator of transcription (STAT) 3, both known to induce cell proliferation. Abnormal PASMC proliferation leads to pulmonary vascular remodeling, thereby increasing pulmonary vascular resistance (PVR), which results in PAH.
